An enzyme

Reaction:
  S-adenosyl-L-methionine + a 5'-(N7-methyl 5'-triphosphoguanosine)-(ribonucleotide)-[mRNA] = S-adenosyl-L-homocysteine + a 5'-(N7-methyl 5'-triphosphoguanosine)-(2'-O-methyl-ribonucleotide)-[mRNA]

Reactions in KEGG:
  S-Adenosyl-L-methionine + m7G(5')pppR-mRNA <=> S-Adenosyl-L-homocysteine + m7G(5')pppRm-mRNA (R03922)

Substrates:
  S-adenosyl-L-methionine; 5'-(N7-methyl 5'-triphosphoguanosine)-(ribonucleotide)-[mRNA]

Products:
  S-adenosyl-L-homocysteine; 5'-(N7-methyl 5'-triphosphoguanosine)-(2'-O-methyl-ribonucleotide)-[mRNA]

The enzyme described above: methyltransferase cap1
EC 2.1.1.57
Class: Transferases > Transferring one-carbon groups > Methyltransferases
Systematic name: S-adenosyl-L-methionine:5-(N7-methyl 5-triphosphoguanosine)-(ribonucleotide)-[mRNA] 2-O-methyltransferase
Also called: FTSJD2 (gene name); messenger ribonucleate nucleoside 2'-methyltransferase; messenger RNA (nucleoside-2'-)-methyltransferase; MTR1; cap1-MTase; mRNA (nucleoside-2'-O)-methyltransferase (ambiguous); S-adenosyl-L-methionine:mRNA (nucleoside-2'-O)-methyltransferase

Comment:
  This enzyme catalyses the methylation of the ribose on the first transcribed nucleotide of mRNA or snRNA molecules. This methylation event is known as cap1, and occurs in all mRNAs and snRNAs of higher eukaryotes, including insects, vertebrates and their viruses. The human enzyme can also methylate mRNA molecules that lack methylation on the capping 5'-triphosphoguanosine [6].

Orthologs:
  Poxviridae cap-specific mRNA (nucleoside-2'-O-)-methyltransferase (PAPS, K21516)
  cap1 methyltransferase (CMTR1, FTSJD2, K14589): human CMTR1
  Flavivirus RNA-directed RNA polymerase NS5 (NS5, K25332)
  Alphabaculovirus cap-specific mRNA (nucleoside-2'-O-)-methyltransferase (ORF69, K26439)

History:
  EC 2.1.1.57 created 1981 (EC 2.1.1.58 created 1981, incorporated 1984), modified 2014, modified 2021

References:
  Barbosa E and Moss B. mRNA(nucleoside-2'-)-methyltransferase from vaccinia virus. Purification and physical properties. J Biol Chem 253:7692-7 (1978) PMID:701281
  Barbosa E and Moss B. mRNA(nucleoside-2'-)-methyltransferase from vaccinia virus. Characteristics and substrate specificity. J Biol Chem 253:7698-702 (1978) PMID:701282
  Boone RF et al. Synthesis of mRNA guanylyltransferase and mRNA methyltransferases in cells infected with vaccinia virus. J Virol 21:475-83 (1977) PMID:833934
  Ensinger MJ et al. Modification of the 5'-terminus of mRNA by soluble guanylyl and methyl transferases from vaccinia virus. Proc Natl Acad Sci U S A 72:2525-9 (1975) PMID:1058472
  Groner Y et al. Methylation and capping of RNA polymerase II primary transcripts by HeLa nuclear homogenates. Biochemistry 17:977-82 (1978) PMID:629955
  Werner M et al. 2'-O-ribose methylation of cap2 in human: function and evolution in a horizontally mobile family. Nucleic Acids Res 39:4756-68 (2011) PMID:21310715
